A KEGG ortholog group

The ortholog described above: CylF protein
KEGG ortholog K11053
Symbol: cylF
